Edetic Acid
Homo sapiens, Comparative Toxicogenomics Database, MeSH D004492

Edetic Acid results in decreased activity of protein:
- ACE (PMID 28544013)
- ASPA (PMID 17027983)
- MMP8 (PMID 15057751)

Edetic Acid results in increased expression of protein:
- ITGAM (PMID 8595612)
- SLC30A10 (PMID 22341971)
- TNF (PMID 29953848)

Edetic Acid results in increased expression of mRNA:
- ESR1 (PMID 22083529)
- SLC30A10 (PMID 22341971)

Edetic Acid results in increased alkylation of protein:
- MT3 (PMID 12383939)

Edetic Acid results in decreased expression of protein:
- SELL (PMID 8595612)

Edetic Acid results in increased activity of protein:
- TXNRD1 (PMID 16774913)

Interactions in context:
- Zinc Sulfate inhibits the reaction [Edetic Acid results in decreased activity of ACE protein] (PMID 28544013)
- Edetic Acid promotes the reaction [1,10-phenanthroline results in decreased activity of ANPEP protein] (PMID 17109655)
- Edetic Acid inhibits the reaction [Zinc affects the localization of APLP1 protein] (PMID 24855651)
- Edetic Acid inhibits the reaction [Zinc affects the localization of APLP2 protein] (PMID 24855651)
- Edetic Acid inhibits the reaction [[[[APP protein modified form binds to Copper] which co-treated with Ascorbic Acid] results in increased oxidation of phosphatidylcholine hydroperoxide] which results in increased chemical synthesis of 4-hydroxy-2-nonenal] (PMID 17964426)
- Edetic Acid inhibits the reaction [[[[APP protein modified form binds to Copper] which co-treated with Ascorbic Acid] results in increased oxidation of Phosphatidylcholines] which results in increased chemical synthesis of phosphatidylcholine hydroperoxide] (PMID 17964426)
- [Edetic Acid inhibits the reaction [Calcium binds to MGP protein]] inhibits the reaction [MGP protein binds to BMP4 protein] (PMID 18369157)
- Edetic Acid inhibits the reaction [CP protein results in increased oxidation of 3-carboxy-2,2,5,5-tetramethylpyrrolidin-1-yloxyl] (PMID 22824865)
- Edetic Acid inhibits the reaction [Cadmium results in increased expression of CXCL8 protein] (PMID 8123758)
- Edetic Acid inhibits the reaction [Cycloheximide results in increased degradation of CYP2E1 protein] (PMID 9143349)
- Edetic Acid inhibits the reaction [DUSP23 protein results in decreased phosphorylation of nitrophenylphosphate] (PMID 15147733)
- Edetic Acid inhibits the reaction [Zinc results in decreased activity of ENPP7 protein] (PMID 12885774)
- Edetic Acid inhibits the reaction [Calcium promotes the reaction [Histamine results in increased expression of IL6 protein]] (PMID 11238657)
- Edetic Acid inhibits the reaction [Calcium binds to MGP protein] (PMID 18369157)
- MT3 protein polymorphism affects the metabolism of Edetic Acid (PMID 14983064)
- Edetic Acid inhibits the reaction [Iron binds to and results in decreased activity of NEIL1 protein] (PMID 20622253)
- [tris(2-carboxyethyl)phosphine co-treated with Edetic Acid] inhibits the reaction [Copper results in decreased activity of NEIL1 protein] (PMID 20622253)
- Edetic Acid inhibits the reaction [Oxygen deficiency results in increased degradation of OPTC protein] (PMID 22534113)
- Edetic Acid inhibits the reaction [VEGFA protein results in increased degradation of OPTC protein] (PMID 22534113)
- Edetic Acid inhibits the reaction [PRL protein binds to PRLR protein] (PMID 6197504)
- Edetic Acid inhibits the reaction [Copper promotes the reaction [S100A2 protein binds to S100A2 protein]] (PMID 21924240)
- Edetic Acid inhibits the reaction [S100A2 protein binds to S100A2 protein] (PMID 21924240)
- Edetic Acid inhibits the reaction [Copper promotes the reaction [S100A4 protein binds to S100A4 protein]] (PMID 21924240)
- Edetic Acid inhibits the reaction [SLC30A10 gene mutant form results in increased abundance of Manganese] (PMID 22926781)
- Edetic Acid inhibits the reaction [[Cadmium Chloride results in decreased activity of TP53 protein] inhibits the reaction [TP53 protein binds to TP53 gene]] (PMID 25446071, 25446071)
- Edetic Acid inhibits the reaction [[Cadmium Chloride results in decreased activity of TP63 protein] inhibits the reaction [TP63 protein binds to TP53 gene]] (PMID 25446071)
- Edetic Acid inhibits the reaction [[Cadmium Chloride results in decreased activity of TP73 protein] inhibits the reaction [TP73 protein binds to TP53 gene]] (PMID 25446071)
- Edetic Acid inhibits the reaction [Capsaicin promotes the reaction [TRPV1 protein results in increased uptake of Calcium]] (PMID 17442041)
- Zinc inhibits the reaction [Edetic Acid results in increased activity of TXNRD1 protein] (PMID 16774913)

Effects on cell and tissue processes:
- Edetic Acid inhibits the reaction [Acetylcysteine inhibits the reaction [[8-((4-chlorophenyl)thio)cyclic-3',5'-AMP affects cellular response to X-ray] which results in decreased cell death]], in Blood, Cell Line, Tumor (PMID 38042493)
- Edetic Acid results in decreased complement activation (PMID 7108352)
- [Cellfood co-treated with Edetic Acid] affects homocysteine metabolic process, in Blood (PMID 25114898)
- Edetic Acid inhibits the reaction [Ferric Compounds results in increased membrane lipid catabolic process], in Erythrocytes (PMID 2366755)
- [Cellfood co-treated with Edetic Acid] affects reactive oxygen species metabolic process, in Blood (PMID 25114898)
- Edetic Acid inhibits the reaction [Asbestos, Serpentine affects regulation of cytosolic calcium ion concentration], in Monocytes, Cell Line (PMID 25324550)
